KLF2 (KLF transcription factor 2)
Homo sapiens, CollecTRI2

Regulator class: DNA-binding transcription factor
Content: signed links from curated resources and from text mining of abstracts (ExTRI2); counts in brackets are statements of an increase or a decrease

Activated targets (85):
- PRDM1 (PR/SET domain 1): ExTRI2 (2 up, 0 down); PMID 25692701, 24874925
- CDKN1A (cyclin dependent kinase inhibitor 1A): ExTRI2, TRRUST (12 up, 1 down); PMID 15361832, 31866399, 30833076, 25501704, 25330112, 25728677, 24874925, 28469808 and 3 more
- KDR (kinase insert domain receptor): ExTRI2, GEREDB (3 up, 1 down); PMID 19244281, 15980434, 24261709, 16455954, 29495223, 30568162
- IBSP (integrin binding sialoprotein): ExTRI2; PMID 31186082
- EDN1 (endothelin 1): ExTRI2, GEREDB (3 up, 2 down); PMID 16049344, 20947822, 30029058, 19696400, 22683691
- KPNA2 (karyopherin subunit alpha 2): ExTRI2, NTNU Curated (3 up, 0 down); PMID 21664354
- SREBF2 (sterol regulatory element binding transcription factor 2): ExTRI2; PMID 37949368
- TBX5 (T-box transcription factor 5): ExTRI2; PMID 23457456
- NANOG (Nanog homeobox): ExTRI2; PMID 25550041, 26943822
- GATA4 (GATA binding protein 4): ExTRI2; PMID 23457456
- MIR150 (microRNA 150): ExTRI2 (2 up, 0 down); PMID 26644403, 25248747
- HBZ (hemoglobin subunit zeta): ExTRI2; PMID 15947087
- ABCA1 (ATP binding cassette subfamily A member 1): ExTRI2; PMID 26195219
- HBE1 (hemoglobin subunit epsilon 1): ExTRI2, SIGNOR, GEREDB (2 up, 0 down); PMID 15947087
- ENTPD1 (ectonucleoside triphosphate diphosphohydrolase 1): ExTRI2; PMID 26121751
- DLK1 (delta like non-canonical Notch ligand 1): NTNU Curated; PMID 16101293
- UGDH (UDP-glucose 6-dehydrogenase): ExTRI2; PMID 23457456
- SCAP (SREBF chaperone): ExTRI2 (3 up, 0 down); PMID 37949368
- NPNT (nephronectin): SIGNOR (2 up, 0 down); PMID 23612709
- PRG4 (proteoglycan 4): ExTRI2; PMID 35534137
- CDH5 (cadherin 5): ExTRI2; PMID 32848367, 27756792
- SOD2 (superoxide dismutase 2): ExTRI2; PMID 26443543
- IRF4 (interferon regulatory factor 4): ExTRI2 (5 up, 0 down); PMID 35091544, 26728187, 24874925
- DTX1 (deltex E3 ubiquitin ligase 1): ExTRI2; PMID 28263185
- LPL (lipoprotein lipase): ExTRI2 (3 up, 0 down); PMID 32739175
- VAV1 (vav guanine nucleotide exchange factor 1): ExTRI2, NTNU Curated (4 up, 0 down); PMID 11750135, 34147481
- NOS3 (nitric oxide synthase 3): ExTRI2, TRRUST, GOA, DoRothEA_A (49 up, 1 down); PMID 22987017, 20551324, 16043642, 27122791, 34363795, 24261709, 33232606, 30029058 and 38 more
- GPT (glutamic--pyruvic transaminase): ExTRI2; PMID 28348240
- ADM (adrenomedullin): ExTRI2, GEREDB; PMID 16049344
- GCLC (glutamate-cysteine ligase catalytic subunit): ExTRI2; PMID 22737924, 28088955
- RUNX2 (RUNX family transcription factor 2): ExTRI2 (2 up, 0 down); PMID 31186082, 30429507
- NQO1 (NAD(P)H quinone dehydrogenase 1): ExTRI2, GEREDB (4 up, 0 down); PMID 18467642, 31827706
- SOAT1 (sterol O-acyltransferase 1): ExTRI2; PMID 37949368
- FOXP3 (forkhead box P3): ExTRI2, IntAct; PMID 24979767, 35572579
- HMOX1 (heme oxygenase 1): ExTRI2, GEREDB (8 up, 0 down); PMID 18467642, 31827706, 17927807, 29348789, 24801208, 29669436, 30928399, 30619356
- NFE2L2 (NFE2 like bZIP transcription factor 2): ExTRI2, GEREDB (9 up, 0 down); PMID 18467642, 36478888, 30928399, 32739175
- PLAT (plasminogen activator, tissue type): ExTRI2 (6 up, 0 down); PMID 26966581, 32108493
- PTEN (phosphatase and tensin homolog): ExTRI2 (2 up, 0 down); PMID 31497207, 29245984
- ETV1 (ETS variant transcription factor 1): ExTRI2; PMID 30775969
- ZFP42 (ZFP42 zinc finger protein): ExTRI2; PMID 25550041
- OCLN (occludin): ExTRI2 (6 up, 1 down); PMID 23335794, 24261709, 34266350, 23313511, 20651277, 35524855, 31962109, 35492650 and 3 more
- S1PR1 (sphingosine-1-phosphate receptor 1): ExTRI2, IntAct, GEREDB (16 up, 0 down); PMID 16855590, 17101733, 19592277, 17548599, 21160050, 28680571, 18063572, 27197189 and 14 more
- CD59 (CD59 molecule (CD59 blood group)): ExTRI2 (3 up, 0 down); PMID 18362151
- ACE2 (angiotensin converting enzyme 2): ExTRI2 (2 up, 0 down); PMID 32169277
- CNP (2',3'-cyclic nucleotide 3' phosphodiesterase): ExTRI2; PMID 21112949
- RNF128 (ring finger protein 128): ExTRI2; PMID 37452271
- CDH1 (cadherin 1): ExTRI2; PMID 35978925
- BCL6 (BCL6 transcription repressor): ExTRI2; PMID 36754569
- EGFL7 (EGF like domain multiple 7): ExTRI2; PMID 32191808
- RAC1 (Rac family small GTPase 1): ExTRI2; PMID 27855271
- SCN2A (sodium voltage-gated channel alpha subunit 2): ExTRI2 (3 up, 0 down); PMID 28825355
- GJA4 (gap junction protein alpha 4): ExTRI2 (2 up, 0 down); PMID 22659288
- TFEB (transcription factor EB): ExTRI2 (3 up, 0 down); PMID 30816805
- HDAC7 (histone deacetylase 7): ExTRI2 (2 up, 0 down); PMID 35091544
- IL10 (interleukin 10): ExTRI2 (2 up, 0 down); PMID 33671221, 30070340, 32848367
- FOXP1 (forkhead box P1): ExTRI2 (2 up, 0 down); PMID 31318658, 33408770
- DTX3L (deltex E3 ubiquitin ligase 3L): ExTRI2; PMID 28263185
- DPP7 (dipeptidyl peptidase 7): ExTRI2, GEREDB, NTNU Curated (3 up, 0 down); PMID 18555530
- RBMS3 (RNA binding motif single stranded interacting protein 3): ExTRI2; PMID 26905650
- THBD (thrombomodulin): ExTRI2, TRRUST, SIGNOR, DoRothEA_A (21 up, 1 down); PMID 19661484, 15718498, 23723375, 20947822, 25039491, 16043642, 32108493, 32382091 and 8 more
- TJP1 (tight junction protein 1): ExTRI2; PMID 32848367, 30568162
- CRABP2 (cellular retinoic acid binding protein 2): ExTRI2 (2 up, 0 down); PMID 22396202, 26416422
- PLPP3 (phospholipid phosphatase 3): ExTRI2; PMID 26034042
- COL2A1 (collagen type II alpha 1 chain): ExTRI2; PMID 35534137
- HBB (hemoglobin subunit beta): ExTRI2, GEREDB (7 up, 0 down); PMID 7565748, 21610079, 15998736, 23223429, 15947087
- TBX21 (T-box transcription factor 21): ExTRI2; PMID 25692701
- TCF7L2 (transcription factor 7 like 2): ExTRI2; PMID 32739175
- PRKAA2 (protein kinase AMP-activated catalytic subunit alpha 2): ExTRI2; PMID 28978525
- POU5F1 (POU class 5 homeobox 1): ExTRI2 (2 up, 0 down); PMID 25550041, 34000451
- RAPGEF3 (Rap guanine nucleotide exchange factor 3): ExTRI2; PMID 33469586, 27855271
- ADAM15 (ADAM metallopeptidase domain 15): ExTRI2 (3 up, 0 down); PMID 31271758
- PLA2G4A (phospholipase A2 group IVA): ExTRI2, NTNU Curated (7 up, 0 down); PMID 15540987
- SELL (selectin L): ExTRI2, TRRUST, NTNU Curated (10 up, 0 down); PMID 20146713, 21382345, 17548599, 21160050, 19041738, 19592277, 36466816, 23133314 and 5 more
- NTRK2 (neurotrophic receptor tyrosine kinase 2): ExTRI2; PMID 31821872
- SP7 (Sp7 transcription factor): ExTRI2; PMID 30429507
- RARG (retinoic acid receptor gamma): ExTRI2 (2 up, 0 down); PMID 22396202, 26416422
- BDNF (brain derived neurotrophic factor): ExTRI2; PMID 31821872
- EPHA5 (EPH receptor A5): ExTRI2; PMID 27402841
- RECK (reversion inducing cysteine rich protein with kazal motifs): ExTRI2; PMID 35149728
- SOX9 (SRY-box transcription factor 9): ExTRI2; PMID 23457456
- DCTN6 (dynactin subunit 6): ExTRI2; PMID 24874925
- HBG1 (hemoglobin subunit gamma 1): ExTRI2, NTNU Curated (2 up, 0 down); PMID 16023392, 21610079
- ITGB7 (integrin subunit beta 7): ExTRI2; PMID 26728187
- RSPO1 (R-spondin 1): ExTRI2; PMID 33658717
- GATA3 (GATA binding protein 3): ExTRI2; PMID 25692701

Repressed targets (102):
- ACKR3 (atypical chemokine receptor 3): ExTRI2; PMID 21187409
- ACTA2 (actin alpha 2, smooth muscle): ExTRI2 (0 up, 2 down); PMID 29079188
- ACTG2 (actin gamma 2, smooth muscle): ExTRI2; PMID 25500203
- ADCY7 (adenylate cyclase 7): ExTRI2; PMID 21530336
- AKT1 (AKT serine/threonine kinase 1): ExTRI2; PMID 25388666
- ANGPT2 (angiopoietin 2): ExTRI2 (1 up, 3 down); PMID 19491109, 26456066, 22715381
- AQP1 (aquaporin 1 (Colton blood group)): ExTRI2 (2 up, 1 down); PMID 26717516
- ATF2 (activating transcription factor 2): ExTRI2 (0 up, 3 down); PMID 20032497, 17244683, 33951295
- BAX (BCL2 associated X, apoptosis regulator): ExTRI2; PMID 31713921
- BCL2 (BCL2 apoptosis regulator): ExTRI2; PMID 27655487
- BECN1 (beclin 1): ExTRI2 (0 up, 2 down); PMID 30894058
- BIRC5 (baculoviral IAP repeat containing 5): ExTRI2 (1 up, 1 down); PMID 36100919, 35322532
- BMPER (BMP binding endothelial regulator): ExTRI2; PMID 21900199
- CCL11 (C-C motif chemokine ligand 11): ExTRI2; PMID 25248747
- CCL2 (C-C motif chemokine ligand 2): ExTRI2 (2 up, 7 down); PMID 26556845, 31750260, 21167486, 22280353, 25248747, 16514085, 31521728
- CCL4 (C-C motif chemokine ligand 4): ExTRI2; PMID 25248747
- CCL5 (C-C motif chemokine ligand 5): ExTRI2; PMID 25248747
- CCN2 (cellular communication network factor 2): ExTRI2; PMID 19047056
- CCND1 (cyclin D1): ExTRI2; PMID 35074341
- CCR2 (C-C motif chemokine receptor 2): ExTRI2 (0 up, 3 down); PMID 35139878, 26556845, 33052233
- CCR3 (C-C motif chemokine receptor 3): ExTRI2; PMID 18246069
- CCR5 (C-C motif chemokine receptor 5): ExTRI2, TRRUST (2 up, 1 down); PMID 22988032, 18246069, 25330112
- CD24 (CD24 molecule): ExTRI2; PMID 21530336
- CD40 (CD40 molecule): ExTRI2; PMID 27837103
- CD40LG (CD40 ligand): ExTRI2 (0 up, 2 down); PMID 16514085, 31186082
- CD52 (CD52 molecule): ExTRI2; PMID 25015818, 25330112, 17337447
- CD80 (CD80 molecule): ExTRI2; PMID 24107715
- CD86 (CD86 molecule): ExTRI2; PMID 27837103
- CDC42 (cell division cycle 42): ExTRI2 (0 up, 2 down); PMID 25388666, 29556338
- CDH2 (cadherin 2): ExTRI2; PMID 35978925
- CDKN2B (cyclin dependent kinase inhibitor 2B): ExTRI2 (1 up, 1 down); PMID 25501704, 25728677, 28469808
- CEBPA (CCAAT enhancer binding protein alpha): ExTRI2, NTNU Curated; PMID 18391014, 20159581
- COL1A1 (collagen type I alpha 1 chain): ExTRI2 (0 up, 2 down); PMID 29079188
- COL3A1 (collagen type III alpha 1 chain): ExTRI2 (0 up, 2 down); PMID 29079188
- CR2 (complement C3d receptor 2): ExTRI2; PMID 21187409
- CXADR (CXADR cell adhesion molecule): ExTRI2; PMID 31776326
- CXCL3 (C-X-C motif chemokine ligand 3): ExTRI2; PMID 34462420, 25248747
- CXCL8 (C-X-C motif chemokine ligand 8): ExTRI2 (0 up, 2 down); PMID 30070340, 18218994, 16514085
- CXCR1 (C-X-C motif chemokine receptor 1): ExTRI2 (0 up, 2 down); PMID 32800946
- CXCR2 (C-X-C motif chemokine receptor 2): ExTRI2 (0 up, 2 down); PMID 32800946
- CXCR3 (C-X-C motif chemokine receptor 3): ExTRI2 (0 up, 6 down); PMID 19604488, 19592277, 24155966
- CXCR4 (C-X-C motif chemokine receptor 4): ExTRI2, TRRUST, GEREDB (0 up, 9 down); PMID 19671192, 35074341, 34741382
- DDIT4 (DNA damage inducible transcript 4): ExTRI2 (0 up, 2 down); PMID 37016335
- EZH2 (enhancer of zeste 2 polycomb repressive complex 2 subunit): ExTRI2; PMID 35322532
- F2R (coagulation factor II thrombin receptor): ExTRI2 (0 up, 4 down); PMID 16514085
- F3 (coagulation factor III, tissue factor): ExTRI2, GEREDB (1 up, 4 down); PMID 15718498, 16514085, 23876886, 30881601
- F8 (coagulation factor VIII): ExTRI2; PMID 33732691
- FABP5 (fatty acid binding protein 5): ExTRI2, TRRUST, GEREDB (0 up, 4 down); PMID 20424164, 26416422
- FOS (Fos proto-oncogene, AP-1 transcription factor subunit): ExTRI2 (0 up, 2 down); PMID 29079188, 31186082
- GLS (glutaminase): ExTRI2; PMID 32196690
- GPX4 (glutathione peroxidase 4): ExTRI2; PMID 37147883, 34520818
- HIF1A (hypoxia inducible factor 1 subunit alpha): ExTRI2, GEREDB, NTNU Curated (0 up, 9 down); PMID 19491109, 21565532, 22110137, 31679265, 21644050, 25659387
- HK2 (hexokinase 2): ExTRI2; PMID 25359860
- HSPH1 (heat shock protein family H (Hsp110) member 1): ExTRI2 (0 up, 2 down); PMID 32091104
- ICAM1 (intercellular adhesion molecule 1): ExTRI2 (2 up, 2 down); PMID 31750260, 36478888, 32848367, 18292233
- IFNG (interferon gamma): ExTRI2, GEREDB (0 up, 2 down); PMID 20440076
- IL1B (interleukin 1 beta): ExTRI2; PMID 36478888
- IL2 (interleukin 2): ExTRI2, TRRUST, CytReg (2 up, 1 down); PMID 16116194
- IL4 (interleukin 4): ExTRI2, GEREDB (0 up, 2 down); PMID 19604488
- IL6 (interleukin 6): ExTRI2 (1 up, 4 down); PMID 31750260, 19192484, 30070340, 32848367, 36478888, 16514085
- JAG2 (jagged canonical Notch ligand 2): ExTRI2; PMID 27302755
- JUN (Jun proto-oncogene, AP-1 transcription factor subunit): ExTRI2; PMID 20032497
- MAPK8 (mitogen-activated protein kinase 8): ExTRI2; PMID 20032497
- MIF (macrophage migration inhibitory factor): ExTRI2 (0 up, 2 down); PMID 29403061
- MIR126 (microRNA 126): ExTRI2; PMID 29710530, 22574900
- MLKL (mixed lineage kinase domain like pseudokinase): ExTRI2; PMID 34713437
- MMP13 (matrix metallopeptidase 13): ExTRI2 (0 up, 6 down); PMID 28873368, 31827706
- MMP2 (matrix metallopeptidase 2): ExTRI2 (0 up, 3 down); PMID 30520325, 32318691, 34497265
- MMP9 (matrix metallopeptidase 9): ExTRI2 (0 up, 4 down); PMID 35074341, 31426355, 27655487, 34497265
- MYC (MYC proto-oncogene, bHLH transcription factor): ExTRI2, NTNU Curated (0 up, 4 down); PMID 11477405, 22566683, 25330112, 24874925
- NFATC1 (nuclear factor of activated T cells 1): ExTRI2; PMID 31186082
- NLRP3 (NLR family pyrin domain containing 3): ExTRI2; PMID 35509841, 36183679
- NOTCH1 (notch receptor 1): ExTRI2; PMID 28628187
- NPM1 (nucleophosmin 1): ExTRI2 (0 up, 3 down); PMID 37610103
- OLR1 (oxidized low density lipoprotein receptor 1): ExTRI2 (1 up, 2 down); PMID 29407891
- PAK1 (p21 (RAC1) activated kinase 1): ExTRI2 (0 up, 3 down); PMID 25388666
- PCNA (proliferating cell nuclear antigen): ExTRI2 (0 up, 2 down); PMID 35074341, 27655487
- PFKFB3 (6-phosphofructo-2-kinase/fructose-2,6-biphosphatase 3): ExTRI2 (0 up, 4 down); PMID 25359860, 37003349
- PFKL (phosphofructokinase, liver type): ExTRI2; PMID 25359860
- PPARD (peroxisome proliferator activated receptor delta): ExTRI2; PMID 26416422
- PPARG (peroxisome proliferator activated receptor gamma): ExTRI2, TRRUST, SIGNOR, NTNU Curated (0 up, 10 down); PMID 20693579, 12426306, 27592554
- PTGS2 (prostaglandin-endoperoxide synthase 2): ExTRI2; PMID 22280353
- PTPN1 (protein tyrosine phosphatase non-receptor type 1): ExTRI2; PMID 35747159
- RELN (reelin): ExTRI2, TFactS, SIGNOR (4 up, 1 down); PMID 21530336
- SACK1A (scaffolding CK1 anchoring protein A): ExTRI2 (1 up, 1 down); PMID 37016335
- SELE (selectin E): ExTRI2, GEREDB (1 up, 4 down); PMID 18292233, 15136591, 31632584, 34792763, 28578476, 36478888
- SERPINE1 (serpin family E member 1): ExTRI2, GEREDB (0 up, 8 down); PMID 17194892, 15718498, 34003736, 23723375, 29408455, 16514085, 29096169, 29322934 and 3 more
- SMAD4 (SMAD family member 4): ExTRI2; PMID 32318691
- SMAD7 (SMAD family member 7): ExTRI2 (1 up, 1 down); PMID 17194892
- SMURF1 (SMAD specific E3 ubiquitin protein ligase 1): ExTRI2; PMID 33951295
- SYVN1 (synoviolin 1): ExTRI2 (1 up, 1 down); PMID 32308114
- TERT (telomerase reverse transcriptase): ExTRI2; PMID 25694435
- TGFB1 (transforming growth factor beta 1): ExTRI2, GEREDB (1 up, 2 down); PMID 17194892, 33671221, 33408770
- THBS1 (thrombospondin 1): ExTRI2, GEREDB (0 up, 4 down); PMID 17194892, 29322934, 28970240
- TNF (tumor necrosis factor): ExTRI2; PMID 30070340, 36478888
- TRPM7 (transient receptor potential cation channel subfamily M member 7): ExTRI2 (0 up, 2 down); PMID 35759233
- UCP2 (uncoupling protein 2): ExTRI2 (1 up, 1 down); PMID 35899624
- VCAM1 (vascular cell adhesion molecule 1): ExTRI2 (1 up, 5 down); PMID 19106103, 15136591, 31632584, 31750260, 36478888, 32848367, 18292233, 28167758
- VEGFA (vascular endothelial growth factor A): ExTRI2, GOA (4 up, 5 down); PMID 26299712, 30954486, 34043589, 28978525, 31721356, 32848367, 28167653, 34497265 and 2 more
- VIM (vimentin): ExTRI2; PMID 35978925
- VWF (von Willebrand factor): ExTRI2 (1 up, 1 down); PMID 30628700, 33732691
- WEE1 (WEE1 G2 checkpoint kinase): ExTRI2, TRRUST, GEREDB (0 up, 9 down); PMID 15735666, 34486497, 21382345

Targets with no sign in the literature, given a positive sign by the database's default rules (37):
- APLNR (apelin receptor): ExTRI2; PMID 22995518
- RHBDF1 (rhomboid 5 homolog 1): ExTRI2; PMID 33335915
- SEMA3F (semaphorin 3F): ExTRI2; PMID 16455954
- ACE (angiotensin I converting enzyme): ExTRI2, GEREDB; PMID 16049344
- TRIM22 (tripartite motif containing 22): ExTRI2; PMID 35674157
- FOXM1 (forkhead box M1): ExTRI2; PMID 25150253
- KMT2D (lysine methyltransferase 2D): ExTRI2; PMID 31320741
- CORO1A (coronin 1A): ExTRI2; PMID 28167653
- PLG (plasminogen): ExTRI2; PMID 29322934
- GRB2 (growth factor receptor bound protein 2): ExTRI2; PMID 29556338
- CDKN2D (cyclin dependent kinase inhibitor 2D): ExTRI2; PMID 17337447
- MIR10A (microRNA 10a): ExTRI2; PMID 28167758
- CCR7 (C-C motif chemokine receptor 7): ExTRI2, TRRUST; PMID 20146713, 18792406
- ZKSCAN1 (zinc finger with KRAB and SCAN domains 1): ExTRI2; PMID 35285410
- CD8A (CD8 subunit alpha): ExTRI2; PMID 24155966
- IL10RA (interleukin 10 receptor subunit alpha): ExTRI2; PMID 17337447
- CCN3 (cellular communication network factor 3): ExTRI2; PMID 21063504
- SLC2A1 (solute carrier family 2 member 1): ExTRI2; PMID 31759247
- VEGFC (vascular endothelial growth factor C): ExTRI2; PMID 28167653
- SOX2 (SRY-box transcription factor 2): ExTRI2; PMID 21530336
- CLDN5 (claudin 5): ExTRI2; PMID 30568162
- FABP4 (fatty acid binding protein 4): ExTRI2; PMID 18757824
- MAPK1 (mitogen-activated protein kinase 1): ExTRI2; PMID 33410908
- CCND2 (cyclin D2): ExTRI2; PMID 25330112
- GATA6 (GATA binding protein 6): ExTRI2; PMID 28167758
- IL7R (interleukin 7 receptor): ExTRI2; PMID 25330112
- TLR4 (toll like receptor 4): ExTRI2; PMID 31821872
- PDLIM4 (PDZ and LIM domain 4): ExTRI2; PMID 31393857
- TLR2 (toll like receptor 2): ExTRI2; PMID 31821872
- TRAF3 (TNF receptor associated factor 3): ExTRI2; PMID 31320741
- MIR27B (microRNA 27b): ExTRI2; PMID 31759247
- FGFR3 (fibroblast growth factor receptor 3): ExTRI2; PMID 37381732, 28167653
- TNFAIP3 (TNF alpha induced protein 3): ExTRI2; PMID 31320741
- S100A4 (S100 calcium binding protein A4): ExTRI2; PMID 17337447
- MIR27A (microRNA 27a): ExTRI2; PMID 32502201
- ATG7 (autophagy related 7): ExTRI2; PMID 32777717, 35552354
- SERPINH1 (serpin family H member 1): GEREDB; PMID 12235161
